steviol biosynthesis

1 reaction in ModelSEED biochemistry, ordered through shared intermediates.

1. unnamed reaction (rxn47024): NADPH + O2 + H+ + Kaurenic acid => H2O + NADP + (14alpha)-13-hydroxykaur-16-en-18-oic-acid

Classes: Diterpenoid Biosynthesis; Terpenoid Biosynthesis; Secondary Metabolite Biosynthesis